# melanocortin 5 receptor
KEGG ortholog K04203
Symbol: MC5R

## Pathways
- Neuroactive ligand-receptor interaction (map04080)
- Hormone signaling (map04081)

## Functional classification
- KEGG Orthology (KO) > Brite Hierarchies > Protein families: signaling and cellular processes > G protein-coupled receptors
- G protein-coupled receptors > Rhodopsin family > Peptide > Melanocortin

## Genes in model organisms
- Homo sapiens (human): MC5R
- Mus musculus (house mouse): Mc5r
- Rattus norvegicus (rat): Mc5r
- Danio rerio (zebrafish): mc5ra, mc5rb

## Cross-references
- GO: 0004977

## References
- Griffon N et al. Molecular cloning and characterization of the rat fifth melanocortin receptor. Biochem Biophys Res Commun 200:1007-14 (1994) PMID:8179577
